Protein: UFD1 (ubiquitin recognition factor in ER associated degradation 1)
Species: Homo sapiens
Database: PhosphoSitePlus regulatory sites
Protein type: DEUBIQUITINASE; Ubiquitin conjugating system; Ubiquitin-specific protease
UniProt: Q92890

Modified sites with a known effect (1):
- S229 phosphorylation: ELGFRAFsGSGNRLD | function: protein stabilization; molecular association, regulation | protein binding: VCP (disrupted) | note: phosphorylation of this site inhibits ER-associated degradation (ERAD) | PMID 31477623
